Curated chemical-gene interactions, Comparative Toxicogenomics Database
Organism: Mus musculus

Interactions in context:
- the compound inhibits the reaction [Dietary Fats results in increased expression of FCGR3A protein] (PMID 21611899)
- the compound inhibits the reaction [Dietary Fats results in increased expression of MMP9 mRNA] (PMID 21611899)
- the compound inhibits the reaction [Dietary Fats results in increased expression of and results in increased secretion of TNF protein] (PMID 21611899)

Compound: xiongshao (MeSH C528128)
